# Photosynthetic , root

Organism: Arabidopsis thaliana
Source: GreenCells
Tissue: root

Published markers (2):
- LHCA1 (chlorophyll a-b binding protein 6): LHCA1; https://doi.org/10.1016/j.molp.2019.04.004
- LHCA2 (photosystem I light harvesting complex protein): LHCA2; https://doi.org/10.1016/j.molp.2019.04.004
